(2'S)-Deoxymyxol 2'-(2,4-di-O-methyl-alpha-L-fucoside) (cpd14663) in ModelSEED biochemistry

formula C48H70O6, charge 0, mass 742.0; SMILES CO[C@@H]1[C@H](O[C@@H](/C=C/C(C)=C/C=C/C(C)=C/C=C/C(C)=C/C=C/C=C(C)/C=C/C=C(C)/C=C/C2=C(C)CCCC2(C)C)C(C)(C)O)O[C@@H](C)[C@@H](OC)[C@H]1O; InChIKey BLYISYDKTSMYSK-GKZFAFHHSA-N

KEGG C15935

Formed in:
- Deoxymyxol => (2'S)-Deoxymyxol 2'-(2,4-di-O-methyl-alpha-L-fucoside) (rxn07384)
- gamma-Carotene => (2'S)-Deoxymyxol 2'-(2,4-di-O-methyl-alpha-L-fucoside) (rxn07643)
Consumed in:
- (2'S)-Deoxymyxol 2'-(2,4-di-O-methyl-alpha-L-fucoside) => (3R,2'S)-Myxol 2'-(2,4-di-O-methyl-alpha-L-fucoside) (rxn07385, EC 1.14.13.-)